Lcp2 (lymphocyte cytosolic protein 2)
Mus musculus, PhosphoSitePlus regulatory sites

Protein type: Adaptor/scaffold
UniProt: Q60787

Modified sites with a known effect (5):
- Y112 phosphorylation: WSSFEDDyESPNDDD | function: molecular association, regulation; phosphorylation | process: cell differentiation, altered; apoptosis, altered; cytoskeletal reorganization; cell adhesion, altered; transcription, induced; signaling pathway regulation; transcription, altered | protein binding: VAV1 (induced) | note: mutation of this site impairs thrombus formation; required for intergrin activation | PMID 11313406; 12640123; 16456002; 18342008; 18663126; 22291096; 9047237
- Y128 phosphorylation: DGEDDGDyESPNEEE | function: molecular association, regulation; phosphorylation | process: cell differentiation, altered; apoptosis, altered; cytoskeletal reorganization; cell adhesion, altered; transcription, induced; signaling pathway regulation; transcription, altered | protein binding: VAV1 (induced) | note: mutation of this site impairs thrombus formation; required for intergrin activation | PMID 11313406; 12640123; 16456002; 18342008; 18663126; 22291096; 9047237
- Y145 phosphorylation: LVDDAADyEPPPSNN | function: molecular association, regulation; phosphorylation | process: cell differentiation, altered; apoptosis, altered; cytoskeletal reorganization; cell adhesion, altered; transcription, induced; transcription, altered | protein binding: Btk (induced) | note: mutation of this site impairs thrombus formation | PMID 11313406; 12640123; 16456002; 18342008; 18663126
- T341 phosphorylation: LPSMSSNtFPSRSVQ | function: molecular association, regulation | protein binding: 14-3-3 zeta (induced) | PMID 35061003
- S376 phosphorylation: IGFQQSAsLPPYFSQ | function: protein degradation; molecular association, regulation; ubiquitination | process: transcription, inhibited | protein binding: LAT (disrupted); 14-3-3 zeta (induced) | note: phosphorylation causes a disruption of microclusters and prevents T cell activation | PMID 22105350; 22902619
